Kinetic measurements of one enzymatic reaction
Mesocricetus auratus: monoamine oxidase (EC 1.4.3.4). Source: Biogenic aldehyde(s) derived from the action of monoamine oxidase may mediate the antidipsotropic effect of daidzin (PMID 11306106).
  forward direction; tissue liver; inhibited by Hexzein
  forward direction; tissue liver; inhibited by Hepzein
  forward direction; tissue liver; inhibited by Deczein
  forward direction; tissue liver; inhibited by Daidzein-7-O-[omega-carboxydecyl] ether
  forward direction; tissue liver; inhibited by 7-O-omega-Bromopropyl-daidzein
  forward direction; tissue liver; inhibited by 7-O-4-Bromobutyl-daidzein
  forward direction; tissue liver; inhibited by 7-O-4-Bromohexyl-daidzein
  forward direction; tissue liver; inhibited by 7-O-2-(1,3-Dioxanyl)ethyl-daidzein
  forward direction; tissue liver; inhibited by 7-O-Allyl-daidzein
  forward direction; tissue liver; inhibited by 7-O-(2,3-Dihydroxypropyl)-daidzein
  forward direction; tissue liver; inhibited by 7-O-Ethyl-daidzein
Rattus norvegicus: monoamine oxidase (EC 1.4.3.4).
  forward direction; pH 7.4, 37 °C; Vmax 4.806e-08 ± 4.444e-09 mol s^-1 g^-1, Km(Serotonin) 0.000265 ± 8.1e-05 M, concentration(Serotonin) 5e-05 to 0.002 M
  forward direction; pH 7.4, 37 °C; Vmax 5.278e-09 ± 5.556e-10 mol s^-1 g^-1, concentration(Serotonin) 5e-05 to 0.002 M, Km(Serotonin) 0.000237 ± 2.3e-05 M
Rattus norvegicus: monoamine oxidase (EC 1.4.3.4), Maob (P19643). Source: Regions of the molecule responsible for substrate specificity of monoamine oxidase A and B: a chimeric enzyme analysis (PMID 8749315).
  forward direction; tissue liver; concentration(Enzyme) 0.83 mg/ml, Vmax 0 to 1.667e-10 mol s^-1 g^-1
Rattus norvegicus: monoamine oxidase (EC 1.4.3.4), Maob (P19643). Source: A key amino acid responsible for substrate selectivity of monoamine oxidase A and B (PMID 9162023).
  forward direction; tissue liver; cofactor FAD; Km(Serotonin) 0.00019 ± 4e-05 M, concentration(Serotonin) 0 to 0.005 M, concentration(Enzyme) 0.83 mg/ml
Rattus norvegicus: monoamine oxidase (EC 1.4.3.4), Maob (P19643), Maoa (P21396), Maob (P19643). Source: Regions of the molecule responsible for substrate specificity of monoamine oxidase A and B: a chimeric enzyme analysis (PMID 8749315).
  forward direction; tissue liver; concentration(Enzyme) 0.83 mg/ml, Vmax 0 to 1.667e-10 mol s^-1 g^-1
  forward direction; tissue liver; Km(Serotonin) 1.7e-05 ± 4e-06 M, Vmax 8.333e-10 ± 3.333e-10 mol s^-1 g^-1, concentration(Enzyme) 0.83 mg/ml
Rattus norvegicus: monoamine oxidase (EC 1.4.3.4), Maoa (P21396). Source: Tyrosine residues near the FAD binding site are critical for FAD binding and for the maintenance of the stable and active conformation of rat monoamine oxidase A (PMID 11754741).
  forward direction; rate law Michaelis-Menten; recombinant; 30 °C; Km(Serotonin) 0.00044 ± 5e-05 M, kcat 1.267e-05 ± 2.333e-06 s^-1, kcat/Km(Serotonin) 28.67 ± 2.333 M^-1 s^-1
  forward direction; kcat/Km(Serotonin) 0.3 ± 0.1167 M^-1 s^-1, Km(Serotonin) 0.00055 ± 8e-05 M, kcat 1.667e-07 ± 6.667e-08 s^-1
  forward direction; Km(Serotonin) 0.00059 ± 0.00015 M, kcat 5e-06 ± 1.333e-06 s^-1, kcat/Km(Serotonin) 8.5 ± 12.17 M^-1 s^-1
  forward direction; Km(Serotonin) 0.00095 ± 0.00041 M, kcat 1.067e-05 ± 1.5e-06 s^-1, kcat/Km(Serotonin) 11.17 ± 3.5 M^-1 s^-1
  forward direction; kcat/Km(Serotonin) 3.667 ± 0.8333 M^-1 s^-1, Km(Serotonin) 0.00051 ± 8e-05 M, kcat 1.833e-06 ± 1.667e-07 s^-1
Rattus norvegicus: monoamine oxidase (EC 1.4.3.4), Maoa (P21396). Source: Regions of the molecule responsible for substrate specificity of monoamine oxidase A and B: a chimeric enzyme analysis (PMID 8749315).
  forward direction; tissue liver; rate law Michaelis-Menten; recombinant; pH 7.4, 37 °C; Vmax 9.333e-07 ± 1.2e-07 mol s^-1 g^-1, Km(Serotonin) 0.00031 ± 1e-05 M, concentration(unknown compound) 0.83 mg/ml
Rattus norvegicus: monoamine oxidase (EC 1.4.3.4), Maoa (P21396). Source: A key amino acid responsible for substrate selectivity of monoamine oxidase A and B (PMID 9162023).
  forward direction; tissue liver; cofactor FAD; rate law Michaelis-Menten; recombinant; pH 7.4, 37 °C; concentration(Serotonin) 0 to 0.005 M, Km(Serotonin) 0.00031 ± 1e-05 M, concentration(unknown compound) 0.83 mg/ml
  forward direction; tissue liver; cofactor FAD; concentration(Serotonin) 0 to 0.005 M, concentration(Enzyme) 0.83 mg/ml, Km(Serotonin) 0.0004 ± 0.0002 M
Rattus norvegicus: monoamine oxidase (EC 1.4.3.4), Maoa (P21396), Maob (P19643), Maob (P19643). Source: Regions of the molecule responsible for substrate specificity of monoamine oxidase A and B: a chimeric enzyme analysis (PMID 8749315).
  forward direction; tissue liver; concentration(Enzyme) 0.83 mg/ml, Vmax 2.167e-09 ± 8.333e-10 mol s^-1 g^-1, Km(Serotonin) 0.00079 ± 8e-05 M
Rattus norvegicus: monoamine oxidase (EC 1.4.3.4), Maoa (P21396), Maob (P19643), Maoa (P21396). Source: Regions of the molecule responsible for substrate specificity of monoamine oxidase A and B: a chimeric enzyme analysis (PMID 8749315).
  forward direction; tissue liver; Km(Serotonin) 0.00048 ± 1e-05 M, Vmax 2.5e-07 ± 2.667e-08 mol s^-1 g^-1, concentration(Enzyme) 0.83 mg/ml
  forward direction; tissue liver; Vmax 5.833e-09 ± 6.667e-10 mol s^-1 g^-1, concentration(Enzyme) 0.83 mg/ml, Km(Serotonin) 0.00058 ± 7e-05 M
  forward direction; tissue liver; Vmax 1.333e-09 ± 3.333e-10 mol s^-1 g^-1, concentration(Enzyme) 0.83 mg/ml, Km(Serotonin) 0.0066 ± 0.0028 M

Reaction: H2O + O2 + Serotonin <-> NH3 + H2O2 + 5-Hydroxyindoleacetaldehyde (SABIO-RK)